Compound: Pregna-4,9(11)-diene-3,20-dione
KEGG compound C04084

## Properties
- Formula: C21H28O2
- Exact mass: 312.2089
- Mol weight: 312.44

## Reactions
- Pregna-4,9(11)-diene-3,20-dione + Reduced acceptor + Oxygen <=> 9,11alpha-Epoxypregn-4-ene-3,20-dione + Acceptor + H2O (R04392, EC 1.14.99.24)

## Classification
- Lipids > ST  Sterol lipids > ST01 Sterols > ST0103 Ergosterols and C24-methyl derivatives

## Cross-references
- PubChem: 6777
- LIPIDMAPS: LMST01031018
- NIKKAJI: J2.746.252I
